Left side:
- (E)-heptyltyrazolone: CHEBI:747660; formula C17H21NO3, charge 0
Right side:
- (Z)-heptyltyrazolone: CHEBI:747661; formula C17H21NO3, charge 0
Status: approved, chemically balanced.

Literature: PMID:34099916

These participants make up RHEA:88987: (E)-heptyltyrazolone = (Z)-heptyltyrazolone
Comment: This reaction can occur spontaneously.
Specific form of: an (E)-alkyltyrazolone = an (Z)-alkyltyrazolone (RHEA:88375)
